Target: ZCCHC12
Organism: Homo sapiens
Identifier: Q6PEW1
Protein name: Zinc finger CCHC domain-containing protein 12

Regulation collected from pathway and interaction resources:
- Signalling regulators without a cited paper, each activates ZCCHC12: CTNNB1, TCF7L2 [Wang]
- Binding partners, no direction known: APPBP2 [HPRD, SPIKE; PMID 16189514]; PNMA1 [HINT, HuRI, IntAct; PMID 25910212, 33961781, 25416956, 32296183]; SUMO1 [HINT, IntAct, Lit-BM-17; PMID 16524884, 25910212, 25416956, 19416967]; SUMO3 [HINT, HuRI, IntAct; PMID 35914814, 32296183]; TFCP2 [HINT, IntAct; PMID 25910212, 25416956]

Intercellular roles and location: intracellular